Organism: Homo sapiens
Type: enzyme
EC: 1.2.1.84
Location: Single-pass membrane protein (Potential); Peroxisome membrane
General function: Involved in catalytic activity
Specific function: Catalyzes the reduction of saturated fatty acyl-CoA with chain length C16 or C18 to fatty alcohols.
Domains: NAD_binding_4 (PF07993), Sterile (PF03015)

Associated metabolites:
NADP; NADPH; 1-Hexadecanol; Palmityl-CoA; Heptadecanoyl CoA; Stearoyl-CoA; Eicosanoyl-CoA; Acetyl-CoA; Propionyl-CoA; Butyryl-CoA; Pentanoyl-CoA; Heptanoyl-CoA; Octanoyl-CoA; Nonanoyl-CoA; Decanoyl-CoA (n-C10:0CoA); Undecanoyl-CoA; Lauroyl-CoA; Tetracosanoyl-CoA; Crotonoyl-CoA; Glutaconyl-CoA; trans-2-Hexenoyl-CoA; (2E)-Octenoyl-CoA; (2E)-Decenoyl-CoA; (2E)-Tetradecenoyl-CoA; 3Z-dodecenoyl-CoA; (2E)-Dodecenoyl-CoA; Isobutyryl-CoA; 2-Methylhexanoyl-CoA; Isovaleryl-CoA; Pristanoyl-CoA; Decyl alcohol; 1-Undecanol; Dodecanol; Tetradecanol; Octadecanol; Arachidyl alcohol; 2-Methylbutyryl-CoA; Acrylyl-CoA; (2E)-Hexadecenoyl-CoA; trans-Octadec-2-enoyl-CoA; Hexanoyl-CoA; Palmitaldehyde; Coenzyme A

Pathways:
Peroxisome (map04146)

Gene Ontology:
Biological process: ether lipid biosynthetic process; glycerophospholipid biosynthetic process; wax biosynthetic process; long-chain fatty-acyl-CoA metabolic process
Cellular component: peroxisomal membrane; integral to membrane; peroxisomal matrix
Function: catalytic activity; binding
Molecular function: fatty-acyl-CoA reductase (alcohol-forming) activity; long-chain-fatty-acyl-CoA reductase activity; nucleotide binding
Process: metabolic process

References:
PMID 15489334, PMID 17974005, PMID 12975309, PMID 15220348

Protein: Fatty acyl-CoA reductase 1 (gene FAR1, UniProt Q8WVX9, HMDBP07270, locus 11p15.2); also called Male sterility domain-containing protein 2